Argiotoxin 636
KEGG compound C13927
Also called: Argiopin

## Properties
- Formula: C29H52N10O6
- Exact mass: 636.4071
- Mol weight: 636.7866

## Cross-references
- CAS: 108687-79-2
- PubChem: 854171
- ChEBI: 34541
- PDB-CCD: LU7[PDBj]
- NIKKAJI: J246.963D
